Organism: Mus musculus
Assembly: Heterotetramer

Components:
1. Rbx1 (E3 ubiquitin-protein ligase RBX1, UniProt P62878), 1 copy
2. Cul4a (Cullin-4A, UniProt Q3TCH7), 1 copy
3. Ddb1 (DNA damage-binding protein 1, UniProt Q3U1J4), 1 copy
4. Ddb2 (DNA damage-binding protein 2, UniProt Q99J79), 1 copy

EC: 2.3.2.27
Evidence: biological system reconstruction evidence by experimental evidence from mixed species used in manual assertion (ECO:0005543)
References: PMID 22118460

Complex: CRL4-DDB2 E3 ubiquitin ligase complex, CUL4A variant
Complex Portal accession: CPX-650
Also called: CRL4-DDB2 complex; CUL4-DDB-ROC1 complex; CUL4-DDB-RBX1 complex

E3 ubiquitin ligase which catalyzes the transfer of ubiquitin from an E2 enzyme to a substrate bound to a substrate receptor Ddb2. The complex recognises UV-induced cyclobutane pyrimidine dimers in chromatin and facilitates nucleotide excision repair. Ubiquitinates XPC (P51612), histones and other chromatin-associated proteins located within approximately 100 A around the DNA lesion. Ubiquitination of histones may facilitate their removal from the nucleosome and promote subsequent DNA repair. Involved in Xeroderma pigmentosum and other solar photosensitivity related diseases. Inactivated by the binding of the COP9 signalosome which is overcome by substrate binding to the DDB2 subunit.

Properties: The cullin protein (CUL4A/B) acts as an assembly factor that provides a scaffold for assembly of a RING box–domain protein (RBX1), the adaptor protein (DDB1) and a substrate receptor known as a DCAFs (DDB1 and Cullin4-Associated Factor) recruited by Dbd1 which in turn recognize specific substrate proteins for ubiquitination. DDB1 uses one of its three beta-propeller domains to anchor to the N-terminal region of CUL4 whilst the other two form an interwoven double-propeller U-shaped fold which provide a binding surface for DCAF proteins. Ubiquitination of the N-terminal region of Ddb2 by RBX1 occurs in the presence of DNA damage.

Gene Ontology: Cul4A-RING E3 ubiquitin ligase complex (GO:0031464); nucleus (GO:0005634); ubiquitin binding (GO:0043130); cellular response to DNA damage stimulus (GO:0006974); cellular response to UV (GO:0034644); ubiquitin protein ligase activity (GO:0061630); damaged DNA binding (GO:0003684)